Pathway figure: Negative feedback loops are a common feature of gene networks
Paper: Notch Signaling-Induced Oscillatory Gene Expression May Drive Neurogenesis in the Developing Retina. Dmitry Ivanov. Front Mol Neurosci. 2019;12:226. PMC6761228, Figure 2
Possible Homo sapiens genes, matched automatically to the figure's text: NOTCH3, NOTCH4, NOTCH2, HES1, NOTCH1

Caption: Negative feedback loops are a common feature of gene networks. Negative feedback can drive oscillatory gene expression depending on the gene’s unique expression dynamics (time delay from transcription to translation, protein and mRNA half-lives, and efficiency of miRNA and proteasome degradation pathways). (A) Notch signaling activates expression of the Hes1 gene, causing gradual accumulation of Hes1 mRNA. Since there is a delay between Hes1 RNA transcription and translation, Hes1 mRNA levels will initially be much higher than Hes1 protein levels. But because Hes1 protein negatively regulates its own production by binding to, and blocking, the Hes1 promoter, growing Hes1 protein levels cause Hes1 mRNA production to fall. The instability of Hes1 mRNA (degraded via a miRNA pathway) contributes to further Hes1 mRNA decline. Increasing Hes1 protein levels continue to dampen Hes1 transcription until it ceases altogether. But since Hes1 proteins are also unstable (degraded via the 26S proteasome pathway), Hes1 protein levels eventually reach a maximum and then begin to decline, allowing renewed Hes1 transcription. The delay between Hes1 transcription and mature Hes1 protein production enables Hes1 protein levels to fall while Hes1 mRNA levels rise again. Repetition of this cycle drives Hes1’s oscillatory expression dynamics. It should be noted that Hes1 mRNA and protein levels oscillate with a phase shift in regards to each other. (B) The aforementioned mechanism of Hes1’s oscillatory expression may be applied to all genes whose expression is inhibited by Hes1 (Neurog2, Ascl1, Atoh7, Otx2, etc.; depicted here as gene X). Thus, expression of such genes should also oscillate. In this regard, if the expression of gene X oscillates, then the expression of genes activated by gene X (gene Y; e.g., Neurog2 and Ascl1 activate Dll1 expression) may also oscillate. The oscillatory expression of genes X and Y should be phase-shifted with respect to each other since products of gene X (mRNA and protein) must first be present to initiate the expression of Y.
